Class: enzyme

Ligands:
1. MLS000536924 (inhibitor, inhibition; pKi 5.6; human; PMID 25111178)
2. compound 21n [PMID: 17656086] (inhibitor, inhibition; pIC50 7.3; human; PMID 17656086)

Target: 15-LOX-2
Family: Lipoxygenases
Genes: human ALOX15B; mouse Alox8; rat Alox15b